Organism: Homo sapiens

Regulation collected from pathway and interaction resources:
GNB1 (Guanine nucleotide-binding protein G(I)/G(S)/G(T) subunit beta-1) activates [this gene product] [Cui2007, HINT, Wang; PMID 16371464, 26126266, 29899455, 30213947, 30639101, 31168089, 31243364, 32004460, 32004463, 32060286, 32193322, 32610344, 32929279, 33548201, 33571431, 33633398, 33762731, 33911284, 34135510, 34194039, 34216564, 34230484, 34239069, 34526663, 34545189, 34789874, 34789875, 34916631, 34937912, 34949837, 35241677, 35365641, 35385593, 35412894, 35418679, 35446253, 35501348, 35507650, 35537452, 35570218, 35606397, 35610220, 35714614, 35739238, 35767622, 35817871, 36064945, 36103815, 36105372, 36127364, 36309016, 36411392, 36450356, 36525977, 36575163, 36806352, 36810324, 36849514, 36862765, 36881626, 36882417, 36922494, 36973264, 37039481, 37138078, 37160876, 37221270, 37277332, 37285260, 37286794, 37433790, 37478163, 37591889, 37597514, 37709767, 37733739, 37743365, 37770763, 37932263, 37935376, 37935377, 37952153, 37963465, 37993467, 38012147, 38012179, 38040762, 38048360, 38052802, 38055679, 38177682, 38191689, 38306437, 38428423, 38509098, 38552625, 38630816, 38632411, 38647423, 38720072, 38744983]
CCR5 (C-C chemokine receptor type 5) activates [this gene product] [HINT, HPRD, KEGG-MEDICUS, TCRcuration, Wang; PMID 34134983, 34230484, 15251452, 10508237, 10644702, 15337520, 16183910, 17084806, 18538863, 23109003]
CXCR4 (C-X-C chemokine receptor type 4) activates [this gene product] [HINT, HPRD, KEGG, KEGG-MEDICUS, SIGNOR, TCRcuration, Wang; PMID 19380869, 10506573, 33073183, 10508237, 10644702, 15337520, 16183910, 17084806, 18538863, 23109003]
SSTR2 (Somatostatin receptor type 2) activates [this gene product] [HINT, HPRD, KEGG, SIGNOR, SPIKE; PMID 35446253, 35578016, 35595746, 35739238, 36810324, 7914078, 31160049, 16189514]
ARRB1 (Beta-arrestin-1) inhibits [this gene product] [TCRcuration; PMID 10508237, 10644702, 15337520, 16183910, 17084806, 18538863, 23109003]
ARRB2 (Beta-arrestin-2) inhibits (majority of sources) or activates [this gene product] [KEGG, TCRcuration; PMID 10508237, 10644702, 15337520, 16183910, 17084806, 18538863, 23109003]
GRK2 (G protein-coupled receptor kinase 2) acts on [this gene product] [TCRcuration; PMID 10508237, 10644702, 15337520, 16183910, 17084806, 18538863, 23109003]
GRK3 (G protein-coupled receptor kinase 3) acts on [this gene product] [TCRcuration; PMID 10508237, 10644702, 15337520, 16183910, 17084806, 18538863, 23109003]
GRK4 (G protein-coupled receptor kinase 4) acts on [this gene product] [TCRcuration; PMID 10508237, 10644702, 15337520, 16183910, 17084806, 18538863, 23109003]
GRK5 (G protein-coupled receptor kinase 5) acts on [this gene product] [TCRcuration; PMID 10508237, 10644702, 15337520, 16183910, 17084806, 18538863, 23109003]
GRK6 (G protein-coupled receptor kinase 6) acts on [this gene product] [TCRcuration; PMID 10508237, 10644702, 15337520, 16183910, 17084806, 18538863, 23109003]
S1PR1 (Sphingosine 1-phosphate receptor 1) activates [this gene product] [HINT, HPRD, KEGG, Lit-BM-17, SIGNOR, SPIKE, Wang; PMID 34526663, 34937912, 35412894, 37039481, 8626678, 31160049, 16189514]
CNR1 (Cannabinoid receptor 1) activates [this gene product] [HINT, HPRD, KEGG, SIGNOR; PMID 28734930, 30639101, 32004463, 37160876, 11168387, 31160049]
HTR1A (5-hydroxytryptamine receptor 1A) activates [this gene product] [HINT, SIGNOR; PMID 33762731, 37935376, 37935377, 38552625, 38720072, 31160049]
MTNR1A (Melatonin receptor type 1A) activates [this gene product] [HINT, HPRD, SIGNOR, SPIKE; PMID 26514267, 34354246, 35075127, 17215244, 31160049, 17145710]
GPSM3 (G protein-signaling modulator 3) inhibits [this gene product] [HINT, HPRD, HuRI, IntAct, SIGNOR; PMID 14656218, 33961781, 25416956, 32296183, 22843681]
MTNR1B (Melatonin receptor type 1B) activates [this gene product] [HINT, HPRD, SIGNOR, SPIKE; PMID 26514267, 35075127, 17215244, 31160049, 17145710]
OPRK1 (Kappa-type opioid receptor) activates [this gene product] [HINT, SIGNOR; PMID 36638794, 37138078, 37285260, 38052802, 31160049]
CNR2 (Cannabinoid receptor 2) activates [this gene product] [HINT, SIGNOR; PMID 32004460, 32004463, 36922494, 31160049]
DRD2 (Dopamine receptor D2) activates [this gene product] [HINT, KEGG, SIGNOR, Wang; PMID 28734930, 33571431, 37221270, 31160049]
DRD3 (Dopamine receptor D3) activates [this gene product] [HINT, HPRD, SIGNOR; PMID 33548201, 37221270, 10978845, 31160049]
FPR1 (N-formyl peptide receptor 1) activates [this gene product] [HINT, SIGNOR; PMID 35217703, 35365641, 36064945, 31160049]
GPR34 (Probable G protein-coupled receptor 34) activates [this gene product] [HINT, SIGNOR; PMID 37733739, 38048360, 38326347, 31160049]
OPRM1 (Mu-type opioid receptor) activates [this gene product] [HINT, HPRD, KEGG, SIGNOR; PMID 36368306, 36638794, 12068084, 31160049]
PTGER3 (Prostaglandin E2 receptor EP3 subtype) activates [this gene product] [HINT, KEGG, SIGNOR; PMID 36103815, 37478163, 12038972, 31160049]
RGS19 (Regulator of G protein signaling 19) acts on [this gene product] [ACSN, HINT, HPRD, Lit-BM-17; PMID 12011974, 20562099, 10364213, 8986788]
RGS3 (Regulator of G protein signaling 3) inhibits [this gene product] [ACSN, KEGG; PMID 10999941, 12011974, 12534294, 20628572]
S1PR5 (Sphingosine 1-phosphate receptor 5) activates [this gene product] [HINT, HPRD, KEGG, SIGNOR, SPIKE, Wang; PMID 34526663, 11069896, 31160049, 16189514]
SMO (Protein smoothened) activates [this gene product] [HINT, SIGNOR, Wang; PMID 31168089, 32929279, 16885213, 23074268]
APLNR (Apelin receptor) activates [this gene product] [HINT, SIGNOR; PMID 35817871, 38428423, 31160049]
EDNRB (Endothelin receptor type B) activates [this gene product] [HINT, KEGG, SIGNOR, Wang; PMID 36882417, 37096326, 31160049]
FFAR1 (Free fatty acid receptor 1) activates [this gene product] [HPRD, SIGNOR; PMID 12496284, 12629551, 31160049]
GPR84 (G protein-coupled receptor 84) activates [this gene product] [HINT, SIGNOR; PMID 37277332, 37709767, 31160049]
GRM2 (Metabotropic glutamate receptor 2) activates [this gene product] [HINT, KEGG; PMID 34135510, 34194039, 37286794]
HRH4 (Histamine H4 receptor) activates [this gene product] [HINT, HPRD, SIGNOR; PMID 38509098, 10973974, 31160049]
HTR1E (5-hydroxytryptamine receptor 1E) activates [this gene product] [HINT, SIGNOR; PMID 33762731, 38630816, 31160049]
LPAR1 (Lysophosphatidic acid receptor 1) activates [this gene product] [HINT, KEGG, SIGNOR, Wang; PMID 36109516, 12393875, 31160049]
LPAR2 (Lysophosphatidic acid receptor 2) activates [this gene product] [SIGNOR; PMID 11093753, 15856019, 31160049]
MRGPRX2 (Mas-related G protein-coupled receptor member X2) activates [this gene product] [HINT, SIGNOR; PMID 34789874, 34789875, 31160049]
OPRD1 (Delta-type opioid receptor) activates [this gene product] [HINT, HPRD, KEGG, SIGNOR; PMID 36638794, 11259487, 31160049]
S1PR3 (Sphingosine 1-phosphate receptor 3) activates [this gene product] [HINT, HPRD, KEGG, SIGNOR, Wang; PMID 34545189, 10488065, 31160049]
ADRA2A (Alpha-2A adrenergic receptor) activates [this gene product] [HPRD, SIGNOR; PMID 11732925, 31160049]
CHRM4 (Muscarinic acetylcholine receptor M4) activates [this gene product] [HINT, SIGNOR; PMID 35606397, 31160049]
CRHR1 (Corticotropin-releasing hormone receptor 1) activates [this gene product] [HPRD, SIGNOR; PMID 10598591, 22869609]
CXCR3 (C-X-C chemokine receptor type 3) activates [this gene product] [HINT, Wang; PMID 38012179, 38177682]
F2R (Proteinase-activated receptor 1) activates [this gene product] [SIGNOR, Wang; PMID 22318735, 31160049]
F2RL3 (Proteinase-activated receptor 4) activates [this gene product] [SIGNOR, Wang; PMID 17158345, 31160049]
FFAR3 (Free fatty acid receptor 3) activates [this gene product] [HINT, SIGNOR; PMID 38191689, 31160049]
FFAR4 (Free fatty acid receptor 4) activates [this gene product] [HINT, SIGNOR; PMID 36862765, 31160049]
GNRHR (Gonadotropin-releasing hormone receptor) activates [this gene product] [SIGNOR, SPIKE; PMID 31160049, 8386608]
GPR183 (G protein-coupled receptor 183) activates [this gene product] [HINT, SIGNOR; PMID 35537452, 31160049]
GPSM1 (G protein-signaling modulator 1) inhibits [this gene product] [BioGRID, HINT, KEGG; PMID 14530282, 33961781]
HCRTR2 (Orexin receptor type 2) activates [this gene product] [HINT, SIGNOR; PMID 35614071, 31160049]
HRH3 (Histamine H3 receptor) activates [this gene product] [HINT, SIGNOR; PMID 38647423, 31160049]
HTR1D (5-hydroxytryptamine receptor 1D) activates [this gene product] [HINT, SIGNOR; PMID 33762731, 31160049]
HTR1F (5-hydroxytryptamine receptor 1F) activates [this gene product] [HINT, SIGNOR; PMID 34239069, 31160049]
HTR2A (5-hydroxytryptamine receptor 2A) activates [this gene product] [HPRD, SIGNOR; PMID 11916537, 31160049]
HTR4 (5-hydroxytryptamine receptor 4) activates [this gene product] [HINT, SIGNOR; PMID 35714614, 31160049]
LPAR3 (Lysophosphatidic acid receptor 3) activates [this gene product] [SIGNOR; PMID 11093753, 31160049]
LTB4R (Leukotriene B4 receptor 1) activates [this gene product] [HINT, SIGNOR; PMID 35241677, 31160049]
MRGPRX1 (Mas-related G protein-coupled receptor member X1) activates [this gene product] [HINT, SIGNOR; PMID 37591889, 31160049]
NMUR2 (Neuromedin-U receptor 2) activates [this gene product] [HINT, SIGNOR; PMID 36575163, 31160049]
NTSR1 (Neurotensin receptor type 1) activates [this gene product] [HINT, SIGNOR; PMID 31243364, 28341345]
OPRL1 (Nociceptin receptor) activates [this gene product] [HINT, SIGNOR; PMID 36638794, 31160049]
OXTR (Oxytocin receptor) activates [this gene product] [KEGG, SIGNOR; PMID 30739093, 31160049]
PTGER4 (Prostaglandin E2 receptor EP4 subtype) activates [this gene product] [HINT, SIGNOR; PMID 37478163, 31160049]
S1PR2 (Sphingosine 1-phosphate receptor 2) activates [this gene product] [HPRD, KEGG, SIGNOR, Wang; PMID 10488065, 31160049]
SSTR3 (Somatostatin receptor type 3) activates [this gene product] [HPRD, SIGNOR; PMID 8183236, 31160049]
SSTR4 (Somatostatin receptor type 4) activates [this gene product] [HINT, SIGNOR; PMID 35739238, 31160049]
ADORA1 (Adenosine receptor A1) activates [this gene product] [KEGG, SIGNOR; PMID 31160049]
ADORA2A (Adenosine receptor A2a) activates [this gene product] [SIGNOR; PMID 31160049]
ADORA2B (Adenosine receptor A2b) activates [this gene product] [SIGNOR; PMID 31160049]
ADORA3 (Adenosine receptor A3) activates [this gene product] [SIGNOR; PMID 31160049]
ADRA2B (Alpha-2B adrenergic receptor) activates [this gene product] [SIGNOR; PMID 31160049]
ADRA2C (Alpha-2C adrenergic receptor) activates [this gene product] [SIGNOR; PMID 31160049]
AGTR1 (Type-1 angiotensin II receptor) activates [this gene product] [SIGNOR; PMID 31160049]
AVPR1B (Vasopressin V1b receptor) activates [this gene product] [SIGNOR; PMID 31160049]
BDKRB1 (B1 bradykinin receptor) activates [this gene product] [SIGNOR; PMID 31160049]
BDKRB2 (B2 bradykinin receptor) activates [this gene product] [KEGG, SIGNOR; PMID 31160049]
CASR (Extracellular calcium-sensing receptor) activates [this gene product] [HINT, KEGG; PMID 38632411]
CCKAR (Cholecystokinin receptor type A) activates [this gene product] [SIGNOR; PMID 31160049]
CCKBR (Gastrin/cholecystokinin type B receptor) activates [this gene product] [SIGNOR; PMID 31160049]
CCR1 (C-C chemokine receptor type 1) activates [this gene product] [HINT, Wang; PMID 34949837]
CCR2 (C-C chemokine receptor type 2) activates [this gene product] [HINT, Wang; PMID 35570218]
CCR3 (C-C chemokine receptor type 3) activates [this gene product] [HINT, Wang; PMID 35570218]
CCR8 (C-C chemokine receptor type 8) activates [this gene product] [HINT, Wang; PMID 38306437]
CHRM1 (Muscarinic acetylcholine receptor M1) activates [this gene product] [KEGG, SIGNOR; PMID 31160049]
CHRM2 (Muscarinic acetylcholine receptor M2) activates [this gene product] [SIGNOR; PMID 31160049]
CHRM3 (Muscarinic acetylcholine receptor M3) activates [this gene product] [SIGNOR; PMID 31160049]
CHRM5 (Muscarinic acetylcholine receptor M5) activates [this gene product] [SIGNOR; PMID 31160049]
CX3CR1 (CX3C chemokine receptor 1) activates [this gene product] [HINT, KEGG-MEDICUS, Wang; PMID 35767622]
CXCR1 (C-X-C chemokine receptor type 1) activates [this gene product] [HINT, Wang; PMID 37433790]
CXCR2 (C-X-C chemokine receptor type 2) activates [this gene product] [HINT, Wang; PMID 32610344]
CYSLTR1 (Cysteinyl leukotriene receptor 1) activates [this gene product] [SIGNOR; PMID 31160049]
DRD1 (Dopamine receptor D1) activates [this gene product] [SIGNOR; PMID 31160049]
DRD4 (Dopamine receptor D4) activates [this gene product] [SIGNOR; PMID 31160049]
DRD5 (Dopamine receptor D5) activates [this gene product] [SIGNOR; PMID 31160049]
EDNRA (Endothelin-1 receptor) activates [this gene product] [SIGNOR; PMID 31160049]
EGFR (Epidermal growth factor receptor) activates [this gene product] [PhosphoSite, SIGNOR, Wang; PMID 33139573]
F2RL1 (Proteinase-activated receptor 2) activates [this gene product] [SIGNOR; PMID 31160049]
F2RL2 (Proteinase-activated receptor 3) activates [this gene product] [SIGNOR; PMID 31160049]
FLT1 (Vascular endothelial growth factor receptor 1) activates [this gene product] [SIGNOR; PMID 33139573]
GABBR1+GABBR2 complex activates [this gene product] [SIGNOR; PMID 30541966]
GALR1 (Galanin receptor type 1) activates [this gene product] [SIGNOR; PMID 31160049]
GALR2 (Galanin receptor type 2) activates [this gene product] [SIGNOR; PMID 31160049]
GALR3 (Galanin receptor type 3) activates [this gene product] [SIGNOR; PMID 31160049]
GHSR (Growth hormone secretagogue receptor type 1) activates [this gene product] [SIGNOR; PMID 31160049]
GPR119 (Glucose-dependent insulinotropic receptor) activates [this gene product] [SIGNOR; PMID 31160049]
GPR17 (Uracil nucleotide/cysteinyl leukotriene receptor) activates [this gene product] [SIGNOR; PMID 31160049]
GPR25 (C-X-C chemokine receptor GPR25) activates [this gene product] [SIGNOR; PMID 29727602]
GPR35 (G protein-coupled receptor 35) activates [this gene product] [SIGNOR; PMID 31160049]
GPR65 (G protein-coupled receptor 65) activates [this gene product] [SIGNOR; PMID 27287411]
GRPR (Gastrin-releasing peptide receptor) activates [this gene product] [SIGNOR; PMID 31160049]
HCRTR1 (Orexin/Hypocretin receptor type 1) activates [this gene product] [SIGNOR; PMID 31160049]
HRH1 (Histamine H1 receptor) activates [this gene product] [SIGNOR; PMID 31160049]
HRH2 (Histamine H2 receptor) activates [this gene product] [SIGNOR; PMID 31160049]
HTR1B (5-hydroxytryptamine receptor 1B) activates [this gene product] [SIGNOR; PMID 31160049]
HTR2B (5-hydroxytryptamine receptor 2B) activates [this gene product] [SIGNOR; PMID 31160049]
HTR2C (5-hydroxytryptamine receptor 2C) activates [this gene product] [SIGNOR; PMID 31160049]
HTR6 (5-hydroxytryptamine receptor 6) activates [this gene product] [SIGNOR; PMID 31160049]
HTR7 (5-hydroxytryptamine receptor 7) activates [this gene product] [SIGNOR; PMID 31160049]
IGF1R (Insulin-like growth factor 1 receptor) acts on [this gene product] [HPRD, PhosphoPoint; PMID 10644671]
LPAR4 (Lysophosphatidic acid receptor 4) activates [this gene product] [SIGNOR; PMID 31160049]
LPAR5 (Lysophosphatidic acid receptor 5) activates [this gene product] [SIGNOR; PMID 31160049]
LPAR6 (Lysophosphatidic acid receptor 6) activates [this gene product] [SIGNOR; PMID 31160049]
LTB4R2 (Leukotriene B4 receptor 2) activates [this gene product] [SIGNOR; PMID 31160049]
MC4R (Melanocortin receptor 4) activates [this gene product] [SIGNOR; PMID 31160049]
MC5R (Melanocortin receptor 5) activates [this gene product] [SIGNOR; PMID 31160049]
MCHR1 (Melanin-concentrating hormone receptor 1) activates [this gene product] [SIGNOR; PMID 31160049]
MCHR2 (Melanin-concentrating hormone receptor 2) activates [this gene product] [SIGNOR; PMID 31160049]
MLNR (Motilin receptor) activates [this gene product] [SIGNOR; PMID 31160049]
NMBR (Neuromedin-B receptor) activates [this gene product] [SIGNOR; PMID 31160049]
NPBWR1 (Neuropeptides B/W receptor type 1) activates [this gene product] [SIGNOR; PMID 31160049]
NPFFR1 (Neuropeptide FF receptor 1) activates [this gene product] [SIGNOR; PMID 31160049]
NPFFR2 (Neuropeptide FF receptor 2) activates [this gene product] [SIGNOR; PMID 31160049]
NPY1R (Neuropeptide Y receptor type 1) activates [this gene product] [HINT, KEGG; PMID 35507650]
OXGR1 (2-oxoglutarate receptor 1) activates [this gene product] [SIGNOR; PMID 31160049]
P2RY1 (P2Y purinoceptor 1) activates [this gene product] [SIGNOR; PMID 31160049]
P2RY10 (Putative P2Y purinoceptor 10) activates [this gene product] [SIGNOR; PMID 31160049]
P2RY11 (P2Y purinoceptor 11) activates [this gene product] [SIGNOR; PMID 31160049]
P2RY12 (P2Y purinoceptor 12) activates [this gene product] [KEGG, SIGNOR; PMID 31160049]
P2RY14 (P2Y purinoceptor 14) activates [this gene product] [SIGNOR; PMID 31160049]
P2RY4 (P2Y purinoceptor 4) activates [this gene product] [SIGNOR; PMID 31160049]
PDGFRB (Platelet-derived growth factor receptor beta) activates [this gene product] [SIGNOR; PMID 33139573]
PRLHR (Prolactin-releasing peptide receptor) activates [this gene product] [SIGNOR; PMID 31160049]
PTAFR (Platelet-activating factor receptor) activates [this gene product] [SIGNOR; PMID 31160049]
S1PR4 (Sphingosine 1-phosphate receptor 4) activates [this gene product] [HPRD, KEGG, Wang; PMID 12761884]
SSTR1 (Somatostatin receptor type 1) activates [this gene product] [KEGG, SIGNOR; PMID 31160049]
SSTR5 (Somatostatin receptor type 5) activates [this gene product] [SIGNOR; PMID 31160049]
TACR1 (Substance-P receptor) activates [this gene product] [SIGNOR; PMID 31160049]
TACR2 (Substance-K receptor) activates [this gene product] [SIGNOR; PMID 31160049]
TACR3 (Neuromedin-K receptor) activates [this gene product] [SIGNOR; PMID 31160049]
TBXA2R (Thromboxane A2 receptor) activates [this gene product] [SIGNOR; PMID 31160049]
UTS2R (Urotensin-2 receptor) activates [this gene product] [SIGNOR; PMID 31160049]
Signalling regulators without a cited paper, each activates [this gene product]: ADRB1, ANXA1, ARR3, BFAR, BUD31, CXADR, GABBR1, GRIA2, GRIK3, GRM4, GRM7, HEXIM1, LAP3, NR1H4, NR1I3, OPN4, PTH1R, SNRNP35, SPG7, TP53INP2, TYMP [KEGG]; ADRB2 [KEGG, KEGG-MEDICUS]; AKT1, CCR10, CCR4, CCR6, CCR7, CCR9, CXCL12, CXCR5, F2, PF4, PTPN11, XCR1 [Wang]; AR [Cui2007, Wang]; CXCR6 [KEGG, Wang]; PROKR1, PROKR2 [KEGG-MEDICUS]
Signalling regulators without a cited paper, each inhibits [this gene product]: PITX2 [Cui2007, Wang]; RGPD3, RGS9 [KEGG]
AR (Androgen receptor) regulates transcription of [this gene product] [HTRIdb; PMID 20610535]
HAND2 (Heart- and neural crest derivatives-expressed protein 2) represses transcription of [this gene product] [GOA; PMID 24161931]
hsa-miR-320c targets the mRNA of [this gene product] [miRTarBase; PMID 23691483]
hsa-miR-320d targets the mRNA of [this gene product] [miRTarBase; PMID 23691483]
hsa-miR-9-3p targets the mRNA of [this gene product] [miRTarBase; PMID 23691483]
Phosphorylation at Tyr154 by FLT1 [SIGNOR; PMID 33139573]; PDGFRB [SIGNOR; PMID 33139573]; EGFR [PhosphoSite, SIGNOR; PMID 33139573]
Phosphorylation at Tyr155 by FLT1 [SIGNOR; PMID 33139573]; PDGFRB [SIGNOR; PMID 33139573]; EGFR [PhosphoSite, SIGNOR; PMID 33139573]
Phosphorylation at Tyr320 by FLT1 [SIGNOR; PMID 33139573]; PDGFRB [SIGNOR; PMID 33139573]; EGFR [PhosphoSite, SIGNOR; PMID 33139573]
Binding partners, no direction known: CD47 [HPRD, SPIKE; PMID 11306274, 16189514]; ESR1 [HPRD, Wang; PMID 11369763]; [this gene product] [HINT, HPRD; PMID 16004878, 18434541, 21115486, 21388199, 22383884, 10598591]; GNB4 [HINT, Lit-BM-17; PMID 16371464, 33961781, 26186194]; GNG2 [HINT, Wang; PMID 21552208, 22759790, 30213947, 32004460, 33961781, 34545189, 36368306, 36806352, 36810324, 38632411, 38720072]; GNGT1 [Cui2007, HINT, Wang; PMID 33633398]; GPSM2 [HPRD, SPIKE; PMID 15537540, 17145710]; MTG1 [Cui2007, Wang]; NGB [HPRD, SPIKE; PMID 12860983, 16189514]; NUMA1 [HPRD, IntAct, SPIKE; PMID 15537540, 17145710]; PDE6D [HPRD, SPIKE; PMID 11980706, 16189514]; RASD1 [HPRD, KEGG, SPIKE; PMID 10840027, 11842095, 16189514]; RGS1 [HINT, Wang; PMID 18434541]; RGS10 [HPRD, SPIKE; PMID 9207071, 16189514]; RGS12 [HINT, HPRD, Lit-BM-17; PMID 11387333, 33961781, 26186194]; RGS14 [BioGRID, HINT, HPRD, InnateDB, IntAct, Lit-BM-17, SPIKE; PMID 11976690, 11387333, 17603074, 19899154, 21115486, 21388199, 22383884, 33961781, 23250758, 21988832, 26186194, 16189514]; RGS16 [HINT, HPRD; PMID 10878019, 18434541]; RGS4 [BioGRID, HINT, HPRD, Lit-BM-17, SPIKE; PMID 22310500, 9660808, 11507164, 16189514]; RGS7 [HPRD, SPIKE; PMID 9572280, 16189514]; RIC8A [HINT, HPRD, Lit-BM-17; PMID 12509430, 33961781, 21988832, 26186194]; TSHR [HPRD, NetPath; PMID 8552586, 17891229]

Intercellular roles and location: adhesion, cell adhesion, intracellular, plasma membrane, receptor
SIGNOR pathways: GPCR_CRC; GPCR_HCC; Neurotransmitters release; Oxytocin signaling
NetPath pathways: Corticotropin-releasing hormone (CRH); Thyroid-stimulating hormone (TSH)
SignaLink pathways: T-cell receptor

Target: GNAI1
Identifier: P63096
Protein name: Guanine nucleotide-binding protein G(i) subunit alpha-1